# Ampicillin sodium (JP18/USP)
KEGG drug D02119
Also called: Omnipen-N (TN); Viccillin (TN)

## Properties
  Formula: C16H18N3O4S. Na
  Exact mass: 371.0916
  Mol weight: 371.39

## Efficacy
  Antibacterial, Cell wall biosynthesis inhibitor

## Diseases
  Bacterial endocarditis

## Targets
  penicillin binding protein

## Pathways of the targets
  Peptidoglycan biosynthesis (ko00550)

## Class
  Antibacterial
  DG01710  beta-Lactam antibiotic
  DG01713  Penicillin skeleton group
  DG01480  Penicillin
  DG01780  Extended spectrum penicillin

## Products
  AMPICILLIN (Civica), AMPICILLIN (General Injectables and Vaccines), AMPICILLIN (Medical Purchasing Solutions), AMPICILLIN (Medical Purchasing Solutions), AMPICILLIN (Mylan Institutional LLC), AMPICILLIN (Piramal Critical Care), AMPICILLIN (Piramal Critical Care), AMPICILLIN (Sagent Pharmaceuticals), AMPICILLIN (WG Critical Care), AMPICILLIN (WG Critical Care), AMPICILLIN (Medical Purchasing Solutions), AMPICILLIN (Medical Purchasing Solutions), AMPICILLIN (Methapharm), AMPICILLIN (A-S Medication Solutions), AMPICILLIN (Athenex Pharmaceutical Division), AMPICILLIN (Athenex Pharmaceutical Division), AMPICILLIN (AuroMedics Pharma LLC), AMPICILLIN (AuroMedics Pharma LLC), AMPICILLIN (Fresenius Kabi USA), AMPICILLIN (Fresenius Kabi USA), AMPICILLIN (GC Hanford Manufacturing Company), AMPICILLIN (GC Hanford Manufacturing Company), AMPICILLIN (General Injectables and Vaccines), AMPICILLIN (General Injectables and Vaccines), AMPICILLIN (Hospira), AMPICILLIN (Hospira), AMPICILLIN (Medical Purchasing Solutions), AMPICILLIN (Medical Purchasing Solutions), AMPICILLIN (Medical Purchasing Solutions), AMPICILLIN (Medical Purchasing Solutions), AMPICILLIN SODIUM (Mylan Institutional LLC), AMPICILLIN (Sandoz), AMPICILLIN (Sandoz), AMPICILLIN (Sandoz), AMPICILLIN (Sandoz), AMPICILLIN (Sandoz), AMPICILLIN (Sandoz), AMPICILLIN (Sandoz)

## Classification
  Anatomical Therapeutic Chemical (ATC) classification > J ANTIINFECTIVES FOR SYSTEMIC USE > J01 ANTIBACTERIALS FOR SYSTEMIC USE > J01C BETA-LACTAM ANTIBACTERIALS, PENICILLINS > J01CA Penicillins with extended spectrum > J01CA01 Ampicillin
  Anatomical Therapeutic Chemical (ATC) classification > S SENSORY ORGANS > S01 OPHTHALMOLOGICALS > S01A ANTIINFECTIVES > S01AA Antibiotics > S01AA19 Ampicillin
  USP drug classification > Antibacterials > Beta-lactam, Penicillins > Ampicillin
  Therapeutic category of drugs in Japan > 6  Agents against pathologic organisms and parasites > 61  Antibiotics > 613  Acting mainly on gram-positive and gram-negative bacteria > 6131  Penicillins
  Drug groups > Antibacterial > DG01710  beta-Lactam antibiotic > DG01713  Penicillin skeleton group > DG01480  Penicillin > DG00517  Ampicillin
  Drug groups > Antibacterial > DG01780  Extended spectrum penicillin > DG00517  Ampicillin
  Drug classes > Antibacterial > DG01480  Penicillin
  Antimicrobials > Antibacterials > Cell wall biosynthesis inhibitor, beta-lactam > Extended spectrum penicillin
  Drugs listed in the Japanese Pharmacopoeia > Chemicals

## Comment
  Same as: C13652
  Therapeutic category: 6131
  ATC code: J01CA01 S01AA19
  Chemical structure group: DG00517
  Product (DG00517): D01251<JP/US> D02119<JP/US>
  Product (mixture): D02065<JP/US> D02502<JP>

## Cross-references
  CAS: 69-52-3
  PubChem: 7849180
  ChEBI: 34535
  LigandBox: D02119
  NIKKAJI: J4.868B
